Ionic Liquid‐Based Polymer Nanocomposites for Sensors, Energy, Biomedicine, and Environmental Applications: Roadmap to the Future
Ionic Liquid‐Based Polymer Nanocomposites for Sensors, Energy, Biomedicine, and Environmental Applications: Roadmap to the Future. Kirti Mishra, et al. Adv Sci (Weinh). 2022 Sep;9(26):2202187. PMC9475560, F30

a) Synthesis pathway to Fe3O4@SiO2@PIL MNPs. Adsorption process to mixed and solo dyes. b) The rate of removal of AR and TA by various adsorbents materials at a primary dye amount of 50 mg L–1, it adsorbs Fe3O4@SiO2@PIL selectively. c) MG/AR with a primary amount of dye of 20 mg L–1. d) AO/TA on preliminary colorant absorption of 20 mg L−1. Reproduced with permission.[] Copyright 2019, Elsevier Ltd. e) Diagrammatic representation of the formation of Fe3O4@cellulose nanohybrid, with a new polymer‐based ionic liquid (PIL). Reproduced with permission.[] Copyright 2016, Elsevier Ltd.

Text mining of the figure suggests these Mus musculus genes: Ar, oh, ao
